IRE1 (SGD:S000001121)
GO-CAM causal activity model. Organism: Saccharomyces cerevisiae S288C.

Annotated activities:
- IRE1 has RNA endonuclease activity; input HAC1 [PMID 9323131]
- IRE1 acts in response to endoplasmic reticulum stress [PMID 26966233]
- IRE1 acts in protein localization to Golgi apparatus (input ARL1) [PMID 26966233]
- IRE1 acts in protein localization to Golgi apparatus (input IMH1) [PMID 26966233]
- IRE1 acts in fungal-type cell wall organization [PMID 18971375]
- IRE1 acts in endoplasmic reticulum unfolded protein response [PMID 8513503]
- IRE1 acts in inositol metabolic process [PMID 1625574]
- IRE1 has obsolete unfolded protein binding [PMID 17923530]
- IRE1 has protein kinase activity [PMID 16319894]
- IRE1 has protein serine/threonine kinase activity [PMID 8663458]
Other statements:
- IRE1 (located in endoplasmic reticulum membrane) [PMID 8358794]
- IRE1 (located in endoplasmic reticulum) [PMID 26928762]
- IRE1 (located in nucleus) [PMID 17035634]